A KEGG ortholog group

[Pathways]
* Motor proteins (map04814)

[Functional classification]
* KEGG Orthology (KO) > Brite Hierarchies > Protein families: genetic information processing > Chromosome and associated proteins
* KEGG Orthology (KO) > Brite Hierarchies > Protein families: signaling and cellular processes > Cytoskeleton proteins
* Chromosome and associated proteins > Eukaryotic type > Centrosome formation proteins > Microtubules and associated factors > Microtubule-associated proteins
* Cytoskeleton proteins > Eukaryotic cytoskeleton proteins > Microtubules > Tubulin-binding proteins > Kinesins

Name of this ortholog: kinesin family member 18B
KEGG ortholog K26156
Symbol: KIF18B

[Genes in model organisms]
* Homo sapiens (human): KIF18B
* Mus musculus (house mouse): Kif18b
* Rattus norvegicus (rat): Kif18b

[Cross-references]
* GO: 0003777

[References]
* Lee YM et al. Cell cycle-regulated expression and subcellular localization of a kinesin-8 member human KIF18B. Gene 466:16-25 (2010) doi:10.1016/j.gene.2010.06.007
